Text mining of the figure suggests these Homo sapiens genes: JAK3, MTOR, FOXP3

Caption: Signalling through growth factor receptors can activate the PI3K/Akt/mTOR pathway and the JAK3/STAT5 pathway. (A) Growth factor receptors first stimulate PI 3 kinase, and through inositol phosphates activate AKT which then phosphorylates mTOR. The phosphorylation of p70S6K and 4EBP by mTOR and the phosphorylation downstream of RPS6 and EIF-4B stimulate translational initiation and contribute to cell growth. The activity of the mTOR pathway is controlled by PTEN a phosphoinositol 3,4,5-triphosphatase that catalyzes the reverse reaction of PI3K. Rapamycin (RAPA) inhibits mTOR kinase activity and has immunosuppressant activity on cells that use the mTOR pathway in the absence of PTEN inhibition. (B) Engagement of Growth factor receptors leads to activation of JAK3 which induces phospharylation and nuclear translocation of STAT5. The Foxp3 promotor has several STAT5B consensus sequences that can be bound and lead to promotor activity. Abbreviations: PI3K, phosphatidylinositol 3-kinase; Akt, protein kinase B; PTEN, phosphatase and tensin homolog deleted on chromosome 10; RAPA, rapamycin; mTOR, mammalian target of rapamycin; p, phosphorylation; JAK, Janus kinase; STAT, signal transducer and activator of transcription; Foxp3, forkhead box P3.
Paper: Interleukin-2 receptor downstream events in regulatory T cells. Robert Zeiser, et al. Cell Cycle. ;7(4):458-462. PMC2886808, F1
Pathway figure: Signalling through growth factor receptors can activate the PI3K/Akt/mTOR pathway and the JAK3/STAT5 pathway
